One subsystem of iCstr1116FB23 (BioModels MODEL2304270004), a genome-scale metabolic model of Corynebacterium striatum: 1 reaction.

1. 3-hydroxyadipyl-CoA dehydrogenase (NAD+), EC 1.1.1.157, 1.1.1.35
   (3S)-3-Hydroxyadipyl-CoA + NAD+ <=> H+ + NADH + 3-Oxoadipyl-CoA  (default)

Subsystem: Caprolactam degradation